MNXR176664: 15-cis-phytoene synthase

Reaction: 2 (2Z,6E,10E)-geranylgeranyl diphosphate (MNXM1102546) = 2 diphosphate (MNXM11) + 15-cis-phytoene (MNXM1370262)
Mass and charge balanced.
Compounds:
- (2Z,6E,10E)-geranylgeranyl diphosphate (MNXM1102546; chebi:62639), C20H33O7P2, charge -3, SMILES CC(C)=CCC/C(C)=C/CC/C(C)=C/CC/C(C)=C\COP(=O)([O-])OP(=O)([O-])[O-]
- diphosphate (MNXM11; chebi:33019), HO7P2, charge -3, SMILES [H]OP(=O)([O-])OP(=O)([O-])[O-]
- 15-cis-phytoene (MNXM1370262; chebi:27787), C40H64, charge 0, SMILES CC(C)=CCC/C(C)=C/CC/C(C)=C/CC/C(C)=C/C=C\C=C(/C)CC/C=C(\C)CC/C=C(\C)CCC=C(C)C
EC numbers: 2.5.1.32 (15-cis-phytoene synthase)

The same reaction in each source database:
- ModelSEED rxn23581 (15-cis-phytoene synthase; RXN-13323.c): 2 trans,trans,cis-Geranylgeranyl diphosphate = 2 PPi + 2 H+ + 15-cis-Phytoene
